Organism: Homo sapiens
Category: Drug Action

Compounds and other labels in the diagram
Tolnaftate

Pathway: Tolnaftate Drug Metabolism Action Pathway (PW144643)